Reaction: ATP + Arg-Pro-Arg-Thr-Ser-Thr-Phe <-> ADP + Arg-Pro-Arg-Thr-Ser-Thr-phosphate-Phe (SABIO-RK)

Homo sapiens: non-specific serine/threonine protein kinase (EC 2.7.11.1).
  - Arg-Pro-Arg-Thr-Ser-Thr-Phe + ATP => ADP + Arg-Pro-Arg-Thr-Ser-Thr-phosphate-Phe; rate law Michaelis-Menten; recombinant; pH 7.5, 30 °C; Km(Arg-Pro-Arg-Thr-Ser-Thr-Phe) 3e-05 M, concentration(unknown compound) 3.333e-09 M s^-1, concentration(ATP) 0.0001 M, concentration(Arg-Pro-Arg-Thr-Ser-Thr-Phe) 0 to 3e-05 M, Vmax 4.05e-06 mol s^-1 g^-1
Rattus norvegicus: non-specific serine/threonine protein kinase (EC 2.7.11.1).
  - Arg-Pro-Arg-Thr-Ser-Thr-Phe + ATP => ADP + Arg-Pro-Arg-Thr-Ser-Thr-phosphate-Phe; rate law Michaelis-Menten; pH 7.5, 30 °C; Km(Arg-Pro-Arg-Thr-Ser-Thr-Phe) 0.000211 M, concentration(ATP) 0.0001 M, Vmax 9.833e-06 mol s^-1 g^-1